4-hydroxybenzoate biosynthesis IV (plants)

Organisms with evidence: Daucus carota, Lithospermum erythrorhizon, Solanum tuberosum
Source: PlantCyc 17.0

Reaction steps:
1. 4-coumarate + H2O => 4-hydroxybenzaldehyde + acetate (EC 4.1.2.x; RXN-8871)
   enzyme: 4-hydroxybenzaldehyde synthase [Daucus carota], gene not recorded; activated by L-dithiothreitol
   enzyme: 4-hydrobenzaldehyde synthase [Vanilla planifolia], encoded by 4HBS; inhibited by L-ascorbate; evidence: PMID 12423881, 15118832. Note: The enzyme 4HBS was purified from cultured Vanilla planifolia cells. The enzyme was shown to be a chain shortening enzyme (CSE) and 4-coumarate is converted to 4-hydroxybenzaldehyde in a non-oxidative manner involving a hydrolase activity. The side chain 2,3 double bond of 4-coumarate is hydrated with subsequent cleavage of the side chain to yeild acetate and 4-hydroxybenzaldehyde. The cDNA isolated for this reaction is part of the patent for vanillin biosynthetic pathway.
2. 4-hydroxybenzaldehyde + NAD+ + H2O => 4-hydroxybenzoate + NADH + 2 H+ (EC 1.2.1.64; HYDROXYBENZALDEHYDE-OXIDATION-NAD-RXN)
   enzyme: 4-hydroxybenzoate dehydrogenase [Daucus carota], gene not recorded

Genes (1): 4HBS

Identifier: PWY-6431
Pathway class: 4-Hydroxybenzoate Biosynthesis
Expected taxonomic range: Viridiplantae
References: PMID 17658659

Summary:
General Background 4-hydroxybenzoate (p-hydroxybenzoate) is widespread in plants. It is one of the major cell wall-bound phenolic acids that play a major role in plant defense against pathogens. It has also been identified as an important dietary anti-oxidant. In addition, 4-hydroxybenzoate is a key intermediate in the biosynthesis of ubiquinone-9 and several plant secondary metabolites, such as shikonin. There are at least two biosynthetic routes leading to 4-hydroxybenzoate that have been proposed in plants: 1) the beta-oxidation route that converts 4-coumarate to 4- hydroxybenzoate via 4-coumaroyl-CoA; and 2) the non-beta oxidative pathway that converts 4-coumarate to 4- hydroxybenzoate via 4- hydroxybenzaldehyde. In plants, 4- hydorxybenzoate has an origin from phenylalanine where 4-coumarate is an intermediate and cleavage of two carbons from the 4-coumarate side-chain is required [PMID 17658659, 12232327]. In the beta-oxidation pathway, the side-chain shortening is analogous to fatty acid β-oxidation II (core pathway) via CoA esters. In the non-oxidative pathway, the side-chain shortening is achieved through a lyase reaction that does not require CoA as a cofactor. About This Pathway The existence of the non-beta oxidation pathway has been reported in a number of plant species including, but not limited to, Lithospermum erythrorhizon and Daucus carota. In carrot, the accumulation of p-hydroxybenzoate in hairy root culture was dramatically increased by methyl jasmonate (MeJA) treatment. The enzymatic activities of the first and last enzymes of the biosynthetic pathway, phenylalanine ammonia-lyase (PAL) and 4-hydroxybenzaldehyde dehydrogenase (HBD) were coordinately increased by MeJA treatment [PMID 17658659].
